Organism: Burkholderia mallei ATCC 23344
Source: RegPrecise 3
Regulator type: Transcription factor
Size: 2 genes in 1 operons
Method: comparative genomics reconstruction; positions are relative to the first gene's start codon

Regulated operons:
- cysI-COG3749. Site: ATCTGCTGCGCAAAA-(9)-ATCTGCTGCTTGTTG at -145 (score 9.4). Genes: cysI (BMA3052): Sulfite reductase [NADPH] hemoprotein beta-component (EC 1.8.1.2); COG3749 (BMA3053): Oxidoreductase probably involved in sulfite reduction.

Regulon: YdcR regulon
Regulator family: GntR/MocR
Regulator locus tag: BMA3050
Regulog: YdcR - Burkholderia
